A glycan

Properties
  Mass: 828.7
  Composition: (Fruf)1 (Gal)3 (Glc)1

This glycan is Verbascose.
KEGG glycan G00564
Also called: (Fruf)1 (Gal)3 (Glc)1

Cross-references
  CCSD
  :
  12282
  14931
  18144
  18530
  18624
  19234
  20822
  20823
  21219
  22037
  22927
  32412
  48612
  GlyTouCan:
  G85219WH
  JCGGDB:
  JCGG-STR030106
